Partly hypothetical pathway of glucoside carbamate synthesis in the extraplastic space, malonylation and import into the vacuole for temporary storage, export and transformation/reconstitution to BOA by the endophyte Fusarium verticillioides
Benzoxazolinone detoxification by N-Glucosylation: The multi-compartment-network of Zea mays L. . Margot Schulz, et al. Plant Signal Behav. 2016 Jan;11(1):e1119962. PMC4871689, F16

Partly hypothetical pathway of glucoside carbamate synthesis in the extraplastic space, malonylation and import into the vacuole for temporary storage, export and transformation/reconstitution to BOA by the endophyte Fusarium verticillioides. Peroxidase generated BOA radicals and subsequent fixation of the radicals at carbohydrate cell wall components are thought to present the major start reactions for later N-glucosylated BOA release by hydrolytic enzymes. A rearrangement of the N-glucosylated molecule results in glucoside carbamate, which can be malonylated and stored within the vacuole. This pathway prevents not only entering of toxic benzoxazolinone into the cytosol, but is competitive to phenoxazinone synthesis. An auxiliary pathway may start after generation of instable carbamic acid and N-glucosylation by maize glucosyltransferase BX9. Fusarium verticillioides can open the lactone ring of glucoside carbamate, resulting in glucosylated carbamic acid. This relatively stable compound was recently identified as a fungal degradation product of glucoside carbamate. It can be further degraded resulting finally in phenoxazinones or is recycled to BOA.
